Recql4 (MGI:MGI:1931028)
GO-CAM causal activity model. Organism: Mus musculus.

Annotated activities:
- Recql4 acts causally upstream of or within pigmentation (occurs in tail skin) [PMID 15703196]
- Recql4 acts causally upstream of or within positive regulation of cell population proliferation [PMID 16600186]
- Recql4 acts causally upstream of or within negative regulation of sister chromatid cohesion [PMID 15703196]
- Recql4 acts causally upstream of or within skeletal system morphogenesis [PMID 15703196]
- Recql4 acts causally upstream of or within skeletal system development (results in development of femur) [PMID 16600186]